S-adenosyl-L-methionine biosynthesis in Pyrobaculum calidifontis (strain DSM 21063 / JCM 11548 / VA1)

Class: Amino-acid biosynthesis

Sub-pathway: S-adenosyl-L-methionine from L-methionine
Step 1 of 1: S-adenosylmethionine synthase, gene mat (Pcal_2103), UniProt A3MY01, EC 2.5.1.6
  L-methionine + ATP + H2O = S-adenosyl-L-methionine + phosphate + diphosphate [RHEA:21080]
  Cofactors: Mg(2+)
  Evidence for the pathway: by sequence model
